PRPF8 (Homo sapiens): relations recorded in Comparative Toxicogenomics Database
Gene-to-gene relations here were derived automatically, often by joining two papers through a shared chemical. They need not mean that one gene acts on the other.

PRPF8 has its expression controlled by INS [PMID 28628672].
PRPF8 has its state changed by AQP7 [PMID 11972053, 32406909]; AQP9 [PMID 11972053, 19341753, 32406909]; AS3MT [PMID 28537708, 32406909]; CTSL [PMID 23968587, 32406909]; GSTO1 [PMID 16930657, 32406909]; PNP [PMID 12928150, 19248796, 32406909]; SLCO1B1 [PMID 16479312, 32406909].
PRPF8 is affected by 2,2',4,4'-Tetrabromodiphenyl ether [PMID 31675489]; 2-methylcholine [PMID 21179406]; 3-isobutyl-1-methyl-7H-xanthine [PMID 28628672]; Arsenic [PMID 32603190]; Arsenic Trioxide [PMID 15894607]; Bisphenol B [PMID 34186270]; Delta(9)-tetrahydrocannabinol [PMID 29691375]; Selenium [PMID 19244175]; all-trans-retinoic acid [PMID 15894607]; arsenite(3-) [PMID 32406909]; benzene [PMID 19162166]; bisphenol A [PMID 25181051, 31675489, 33670352, 34186270]; bisphenol F [PMID 28628672]; cisplatin [PMID 27594783]; crocidolite asbestos [PMID 29523930]; dexamethasone [PMID 28628672]; dicrotophos [PMID 28302478]; disodium selenite [PMID 18175754]; genistein [PMID 16705744]; indometacin [PMID 28628672]; ivermectin [PMID 32959892]; niclosamide [PMID 36318118]; ribonucleotide; temozolomide [PMID 31758290].
PRPF8 is in a complex with G3BP1.